Automatic matches of the figure's words to Homo sapiens gene names (unchecked): TNRC6A, SCPEP1, DCP2, DICER1

Caption: A model for regulation of axonal protein synthesis by miRNA in regeneration. The illustration depicts neuronal cell body, axon varicosity and the growth cone. Pri-miRNA is transcribed in the nucleus and transported to cytoplasm as pre-miRNA. In the cytoplasm, pre-miRNA is processed by Dicer/TRBP complex into mature miRNA, which is loaded onto RISC. RISC is a nucleoprotein complex, which may be transported to distal regions of neuron including the growth cone. In the growth cone RISC may regulate protein translation by silencing specific mRNAs and causing translational repression. The repressed mRNAs may translocate into P-body, a specific foci, primarily localized to axon varicosities. Axon varicosity is a place of organelle accumulation (Bennett and Muschol, ), clustering of excess growth resources (Malkinson and Spira, ), mRNA concentration (Lee and Hollenbeck, ), and P-body accumulation (Wu et al., ). The P-body machinery localized to varicosities may regulate the growth resources by managing mRNAs pool. In P-body, mRNAs targeted for destruction are associated with decapping enzymes Dcp1 and Dcp2, as well as GW182. Translationally repressed mRNA might be also stored in P-body. Upon changes in cellular conditions and stimuli, some of the stored mRNAs can re-enter the translation pathway (Rana, ).
Paper: Molecular mechanisms of peripheral nerve regeneration: emerging roles of microRNAs. Di Wu, et al. Front Physiol. 2013;4:55. PMC3612692, F3
Pathway figure: A model for regulation of axonal protein synthesis by miRNA in regeneration
